# Major depressive disorder
KEGG disease H01646
Category: Mental and behavioural disorder

Major depressive disorder (MDD) is the most common psychiatric disorder mainly characterized by depressed mood, loss of interest, feelings of worthlessness, and a high risk of suicide. Accumulated evidence suggests that both environmental and genetic factors are involved in the etiology of MDD although the pathogenesis of MDD remains unknown. Mutations in genes involved in brain serotonin synthesis, have been identified in patients. Brain serotonin deficiency has been hypothesized to play a role in a wide range of psychiatric diseases, including MDD. Several efficacious treatments for MDD are available, including different forms of psychotherapy and antidepressant medication. Recently, selective reuptake inhibitors (SSRIs, SNRIs,) have become the first-line antidepressant drug treatment of depression and replaced tricyclic antidepressants (TCA) and monoamine oxidase inhibitors (MAOI) due to fewer side-effects and ease of use.

## Genes
  TPH2 (tryptophan hydroxylase 2)
  HTR2A (5-hydroxytryptamine receptor 2A)
  FKBP5 (FKBP prolyl isomerase 5)

## Pathways
  Tryptophan metabolism (hsa00380)
  Serotonergic synapse (hsa04726)
  Neuroactive ligand signaling (hsa04082)

## Networks
  Dopamine and serotonin metabolism (nt06028)
  Neuroactive ligand signaling (nt06544)

## Drugs
  Selegiline
  Aripiprazole
  Brexpiprazole
  Desipramine hydrochloride
  Imipramine hydrochloride
  Imipramine pamoate
  Trimipramine maleate
  Amitriptyline hydrochloride
  Nortriptyline hydrochloride
  Protriptyline hydrochloride
  Amoxapine
  Maprotiline hydrochloride
  Fluoxetine hydrochloride
  Citalopram hydrobromide
  Paroxetine hydrochloride hemihydrate
  Paroxetine hydrochloride
  Paroxetine mesylate
  Sertraline hydrochloride
  Escitalopram oxalate
  Isocarboxazid
  Tranylcypromine sulfate
  Trazodone hydrochloride
  Nefazodone hydrochloride
  Mirtazapine
  Bupropion hydrochloride
  Bupropion hydrobromide
  Venlafaxine hydrochloride
  Venlafaxine besylate monohydrate
  Gepirone hydrochloride
  Duloxetine hydrochloride
  Desvenlafaxine
  Desvenlafaxine succinate
  Desvenlafaxine succinate anhydrous
  Vilazodone hydrochloride
  Vortioxetine hydrobromide
  Levomilnacipran hydrochloride
  Dextromethorphan hydrobromide and bupropion hydrochloride
  Perphenazine and amitriptyline hydrochloride
  Olanzapine and fluoxetine hydrochloride

## Classification
  Human diseases in ICD-11 classification > 06 Mental, behavioural or neurodevelopmental disorders > Mood disorders > Depressive disorders > 6A70  Single episode depressive disorder
  Human diseases in ICD-11 classification > 06 Mental, behavioural or neurodevelopmental disorders > Mood disorders > Depressive disorders > 6A71  Recurrent depressive disorder
  Pathway-based classification of diseases > Amino acid metabolism > nt06028  Dopamine and serotonin metabolism
  Pathway-based classification of diseases > Cellular process > nt06544  Neuroactive ligand signaling

## Cross-references
  ICD-11: 6A70 6A71
  MeSH: D003865
  OMIM: 608516

## References
  Hou Z et al. Prognostic value of imbalanced interhemispheric functional coordination in early therapeutic efficacy in major depressive disorder. Psychiatry Res 255:1-8 (2016) doi:10.1016/j.pscychresns.2016.07.011
  Sachs BD et al. Serotonin deficiency alters susceptibility to the long-term consequences of adverse early life experience. Psychoneuroendocrinology 53:69-81 (2015) doi:10.1016/j.psyneuen.2014.12.019
  Lin CX et al. Association between HTR2A T102C polymorphism and major depressive disorder: a meta-analysis in the Chinese population. Int J Clin Exp Med 8:20897-903 (2015)
  Szczepankiewicz A et al. FKBP5 polymorphism is associated with major depression but not with bipolar disorder. J Affect Disord 164:33-7 (2014) doi:10.1016/j.jad.2014.04.002
  Zhang Y et al. A systematic review of Chinese randomized clinical trials of SSRI treatment of depression. BMC Psychiatry 14:245 (2014) PMID:25159460 [drug]
  Cuijpers P et al. The efficacy of psychotherapy and pharmacotherapy in treating depressive and anxiety disorders: a meta-analysis of direct comparisons. World Psychiatry 12:137-48 (2013) PMID:23737423 [drug]
  Bruno A et al. The Role of Levomilnacipran in the Management of Major Depressive Disorder: A Comprehensive Review. Curr Neuropharmacol 14:191-9 (2016) PMID:26572745 [drug]
